Anthralin
Mus musculus, Comparative Toxicogenomics Database, MeSH D000875

Anthralin results in increased expression of protein:
- Ccnb1, Chek1, Fosl1, Hells, Il1rl1, Mcm3, Nup54, Phex, Pik3r5, Prl2c3, Rad51ap1, Rif1, Slc2a1, Stmn1, Tfrc, Vegfa (PMID 20025956)
- Il1a (PMID 7665919)

Anthralin results in increased expression of mRNA:
- Il1a (PMID 7665919)
- Ptgs2 (PMID 8989914)
- Tgfb1 (PMID 8148055)

Interactions in context:
- Plant Extracts inhibits the reaction [Anthralin results in increased expression of IL1A mRNA] (PMID 7665919)
- Plant Extracts inhibits the reaction [Anthralin results in increased expression of IL1A protein] (PMID 7665919)

Effects on cell and tissue processes:
- Anthralin results in increased cell differentiation, in Epidermis (PMID 10940819)
